EC 6.2.1.46: L-allo-isoleucine--holo-[CmaA peptidyl-carrier protein] ligase

Reaction catalysed:
- L-alloisoleucine + holo-[CmaA peptidyl-carrier protein] + ATP = L-alloisoleucyl-[CmaA peptidyl-carrier protein] + AMP + diphosphate
Other names: L-allo-isoleucine:holo-[CmaA peptidyl-carrier protein] ligase
Comments:
- This two-domain protein from the bacterium Pseudomonas syringae contains an adenylation domain (A domain) and a thiolation domain (T domain).
- It catalyzes the adenylation of L-allo-isoleucine and its attachment to the T domain.
- The enzyme is involved in the biosynthesis of the toxin coronatine, which mimics the plant hormone jasmonic acid isoleucine.
- Coronatine promotes opening of the plant stomata allowing bacterial invasion, which is followed by bacterial growth in the apoplast, systemic susceptibility, and disease.
Class: Ligases (EC 6.-.-.-) > Forming carbon-sulfur bonds (EC 6.2.-.-) > Acid--thiol ligases (EC 6.2.1.-)
Rhea reactions: L-alloisoleucine + holo-[CmaA peptidyl-carrier protein] + ATP = L-alloisoleucyl-[CmaA peptidyl-carrier protein] + AMP + diphosphate (RHEA:45624)
Cofactors recorded on its proteins: pantetheine 4'-phosphate (1)

Swiss-Prot proteins (1 in 1 organisms):
- Pseudomonas savastanoi pv. glycinea (Pseudomonas syringae pv. glycinea): CmaA (Q6TNA5)
